Gluconeogenesis in Streptococcus pyogenes serotype M28 (strain MGAS6180)

Class: Carbohydrate biosynthesis

Member: Glucose-6-phosphate isomerase, gene pgi (M28_Spy0183), UniProt Q48VF9, EC 5.3.1.9
  alpha-D-glucose 6-phosphate = beta-D-fructose 6-phosphate [RHEA:11816]
  Location: Cytoplasm
  Evidence for the pathway: by sequence model
Member: Triosephosphate isomerase, gene tpiA (M28_Spy0488), UniProt Q48UK4, EC 5.3.1.1
  D-glyceraldehyde 3-phosphate = dihydroxyacetone phosphate [RHEA:18585]
  Location: Cytoplasm
  Evidence for the pathway: by sequence model
